Physostigmine
Frankliniella occidentalis, Comparative Toxicogenomics Database, MeSH D010830

Physostigmine results in decreased activity of protein:
- ACHE (PMID 10826201)
